palmitate biosynthesis III

Organism: Arabidopsis thaliana
Source: AraCyc PMN 17

Steps:
1. an acetoacetyl-[acp] + NADPH + H+ => a (3R)-3-hydroxybutanoyl-[acp] + NADP+ (EC 1.1.1.100; RXN-9514)
   enzyme: acetoacetyl-[acyl-carrier-protein]:NADPH+ oxidoreductase, encoded by AT1G24360.1
2. a (3R)-3-hydroxybutanoyl-[acp] => H2O + a (2E)-but-2-enoyl-[acp] (EC 4.2.1.59; 4.2.1.58-RXN)
   enzyme: 3-hydroxyacyl-[acyl-carrier-protein] dehydratase, encoded by AT2G22230
3. a (2E)-but-2-enoyl-[acp] + NADPH + H+ => a butanoyl-[acp] + NADP+ (EC 1.3.1.104, 1.3.1.10, 1.3.1.39; RXN-9515)
   no enzyme is linked to this step in the database
4. a butanoyl-[acp] + a malonyl-[acp] + H+ => a 3-oxohexanoyl-[acp] + CO2 + a soluble [acyl-carrier protein] (EC 2.3.1.179, 2.3.1.41; RXN-9516)
   enzyme: butyryl-[acp]:malonyl-[acyl-carrier protein] C-acyltransferase (decarboxylating), encoded by AT5G46290.3
5. a 3-oxohexanoyl-[acp] + NADPH + H+ => a (3R)-3-hydroxyhexanoyl-[acp] + NADP+ (EC 1.1.1.100; RXN-9518)
   enzyme: (R)-3-hydroxyhexanoyl-[acyl-carrier-protein]:NADP+ oxidoreductase, encoded by AT1G24360.1
6. a (3R)-3-hydroxyhexanoyl-[acp] => a (2E)-hex-2-enoyl-[acp] + H2O (EC 4.2.1.59; RXN-9520)
   no enzyme is linked to this step in the database
7. a (2E)-hex-2-enoyl-[acp] + NADPH + H+ => a hexanoyl-[acp] + NADP+ (EC 1.3.1.104, 1.3.1.10, 1.3.1.39; RXN-9521)
   no enzyme is linked to this step in the database
8. a hexanoyl-[acp] + a malonyl-[acp] + H+ => a 3-oxooctanoyl-[acp] + CO2 + a soluble [acyl-carrier protein] (EC 2.3.1.179, 2.3.1.41; RXN-9523)
   enzyme: hexanoyl-[acp]:malonyl-[acyl-carrier protein] C-acyltransferase (decarboxylating), encoded by AT5G46290.3
9. a 3-oxooctanoyl-[acp] + NADPH + H+ => a (3R)-3-hydroxyoctanoyl-[acp] + NADP+ (EC 1.1.1.100; RXN-9524)
   enzyme: (R)-3-hydroxyoctanoyl-[acyl-carrier-protein]:NADP+ oxidoreductase, encoded by AT1G24360.1
10. a (3R)-3-hydroxyoctanoyl-[acp] => a (2E)-oct-2-enoyl-[acp] + H2O (EC 4.2.1.59; 4.2.1.59-RXN)
   no enzyme is linked to this step in the database
11. a (2E)-oct-2-enoyl-[acp] + NADPH + H+ => an octanoyl-[acp] + NADP+ (EC 1.3.1.104, 1.3.1.10, 1.3.1.39; RXN-9526)
   no enzyme is linked to this step in the database
12. an octanoyl-[acp] + a malonyl-[acp] + H+ => a 3-oxodecanoyl-[acp] + CO2 + a soluble [acyl-carrier protein] (EC 2.3.1.179, 2.3.1.41; RXN-9527)
   enzyme: octanoyl-[acp]:malonyl-[acyl-carrier protein] C-acyltransferase (decarboxylating), encoded by AT5G46290.3
13. a 3-oxodecanoyl-[acp] + NADPH + H+ => a (3R)-3-hydroxydecanoyl-[acp] + NADP+ (EC 1.1.1.100; RXN-9528)
   enzyme: (R)-3-hydroxydecanoyl-[acyl-carrier-protein]:NADP+ oxidoreductase, encoded by AT1G24360.1
14. a (3R)-3-hydroxydecanoyl-[acp] => a (2E)-dec-2-enoyl-[acp] + H2O (EC 4.2.1.59; RXN-9655)
   no enzyme is linked to this step in the database
15. a (2E)-dec-2-enoyl-[acp] + NADPH + H+ => a decanoyl-[acp] + NADP+ (EC 1.3.1.104, 1.3.1.10, 1.3.1.39; RXN-9530)
   no enzyme is linked to this step in the database
16. a decanoyl-[acp] + a malonyl-[acp] + H+ => a 3-oxododecanoyl-[acp] + CO2 + a soluble [acyl-carrier protein] (EC 2.3.1.179, 2.3.1.41; RXN-9531)
   enzyme: decanoyl-[acp]:malonyl-[acyl-carrier protein] C-acyltransferase (decarboxylating), encoded by AT5G46290.3
17. a 3-oxododecanoyl-[acp] + NADPH + H+ => a (3R)-3-hydroxydodecanoyl-[acp] + NADP+ (EC 1.1.1.100; RXN-9532)
   enzyme: (R)-3-hydroxydodecanoyl-[acyl-carrier-protein]:NADP+ oxidoreductase, encoded by AT1G24360.1
18. a (3R)-3-hydroxydodecanoyl-[acp] => a (2E)-dodec-2-enoyl-[acp] + H2O (EC 4.2.1.59; RXN-9533)
   no enzyme is linked to this step in the database
19. a (2E)-dodec-2-enoyl-[acp] + NADPH + H+ => a dodecanoyl-[acp] + NADP+ (EC 1.3.1.104, 1.3.1.10, 1.3.1.39; RXN-9534)
   no enzyme is linked to this step in the database
20. a dodecanoyl-[acp] + a malonyl-[acp] + H+ => a 3-oxotetradecanoyl-[acp] + CO2 + a soluble [acyl-carrier protein] (EC 2.3.1.41, 2.3.1.179; RXN-9535)
   enzyme: a dodecanoyl-[acp]:malonyl-[acyl-carrier protein] C-acyltransferase (decarboxylating), encoded by AT5G46290.3
21. a 3-oxotetradecanoyl-[acp] + NADPH + H+ => a (3R)-3-hydroxytetradecanoyl-[acp] + NADP+ (EC 1.1.1.100; RXN-9536)
   enzyme: (R)-3-hydroxymyristoyl-[acyl-carrier-protein]:NADP+ oxidoreductase, encoded by AT1G24360.1
22. a (3R)-3-hydroxytetradecanoyl-[acp] => a (2E)-tetradec-2-enoyl-[acp] + H2O (EC 4.2.1.59; RXN-9537)
   no enzyme is linked to this step in the database
23. a (2E)-tetradec-2-enoyl-[acp] + NADPH + H+ => a myristoyl-[acp] + NADP+ (EC 1.3.1.104, 1.3.1.10, 1.3.1.39; RXN-9538)
   no enzyme is linked to this step in the database
24. a myristoyl-[acp] + a malonyl-[acp] + H+ => a 3-oxohexadecanoyl-[acp] + CO2 + a soluble [acyl-carrier protein] (EC 2.3.1.179, 2.3.1.41; RXN-9539)
   enzyme: myristoyl-[acyl-carrier protein]:malonyl-[acyl-carrier protein] C-acyltransferase (decarboxylating), encoded by AT5G46290.3
25. a 3-oxohexadecanoyl-[acp] + NADPH + H+ => a (3R)-3-hydroxyhexadecanoyl-[acp] + NADP+ (EC 1.1.1.100; RXN-9540)
   enzyme: (R)-3-hydroxypalmitoyl-[acyl-carrier-protein]:NADP+ oxidoreductase, encoded by AT1G24360.1
26. a (3R)-3-hydroxyhexadecanoyl-[acp] => H2O + a (2E)-hexadec-2-enoyl-[acp] (EC 4.2.1.59; 4.2.1.61-RXN)
   no enzyme is linked to this step in the database
27. a (2E)-hexadec-2-enoyl-[acp] + NADPH + H+ => a palmitoyl-[acp] + NADP+ (EC 1.3.1.104, 1.3.1.10, 1.3.1.39; RXN-9542)
   no enzyme is linked to this step in the database
28. a palmitoyl-[acp] + H2O => palmitate + a soluble [acyl-carrier protein] + H+ (EC 3.1.2.14; RXN-9549)
   enzyme: oleoyl-[acyl-carrier-protein] hydrolase, encoded by AT1G66550
   enzyme: acyl-lipid thioesterase, encoded by AT1G35290
29. palmitate + coenzyme A + ATP => palmitoyl-CoA + pyrophosphate + AMP (EC 6.2.1.3; RXN-9623)
   enzyme: long-chain-fatty-acid-CoA ligase, encoded by AT5G27600, AT3G05970, AT4G11030, AT1G77590, AT2G04350, AT4G23850, AT2G47240, AT1G64400
   enzyme: long-chain-fatty-acid--CoA ligase, encoded by AT2G47245, AT1G20560
   enzyme: long-chain-fatty-acid-CoA ligase, encoded by AT1G49430; evidence: PMID 0012177484, 14973169. Note: The Arabidopsis genome contains nine functional genes encoding long-chain acyl-CoA synthetase - LACS1, LACS2, LACS3, LACS4, LACS5, LACS6, LACS7, LACS8 and LACS9 [PMID 12177484]. Genetic and biochemical evidence have sorted the physiological roles of some of them. LACS2 is required for cutin biosynthesis. LACS2 was shown to activate the cutin monomer 16-hydroxypalmitate [PMID 14973169]. The resulted 16-hydroxypalmitoyl-CoA is a substrate for the second hydroxylation to yield another cutin monomer, 10,16-dihydroxypalmitate. The LACS2 mutant shows defects in the cutin layer. Mutant plants have reduced leaf size, reduced seed production, and lower rates of seed germination and seedling growth.

Genes (16): AT1G24360, AT2G22230, KASI, WRKY67, AT1G35290, LACS7, LACS6, AT2G47245, LACS2, AT4G11030, LACS9, AAE1, LACS8, LACS4, LACS1, LACS3

Identifier: PWY-8279
Pathway class: Palmitate Biosynthesis
Linked pathways: an acetoacetyl-[acp] -> fatty acid biosynthesis initiation (type II); an octanoyl-[acp] -> lipoate biosynthesis and incorporation I; a palmitoyl-[acp] -> stearate biosynthesis IV -> palmitoleate biosynthesis II (plants and bacteria)
References: PMID 11094259, 10446384, 15952903, 17112527, 29400320

Summary:
General Background Fatty acids are key building blocks for the phospholipid components of cell membranes. They are also determinants of intracellular communication in the form of lipid second messengers [PMID 11094259] and protein modification, where fatty acyl moieties of proteins modify their location and function [PMID 10446384]. Palmitate is one of the most common saturated fatty acids found in animals and plants. It was discovered by Edmond Fremy in 1840 in saponified palm oil, of which it is a major component, and hence its name. Palmitate is synthesized by stepwise condensation of C2 units to a growing acyl chain. Each elongation cycle results in the addition of two carbons to the acyl chain, and consists of four separate reactions. The first step is the condensation of a C2 unit with the nascent [acp]-bound acyl, forming a a 3-oxoacyl-[acp] and releasing CO2. This step is followed by reduction to a (3R)-3-hydroxyacyl-[acyl-carrier protein], dehydration to a trans-2-enoyl-[acyl-carrier protein], and a final reduction to form the elongated fatty acid-[acp]. This chain of event repeats itself several times, until the final product, a palmitoyl-[acp], is formed. There are two basic types of fatty acid biosynthesis systems, named type I and type II. The type I system is found in animals and lower eukaryotes. The mammalian system consists of a single gene product that contains all of the reaction centers required to produce a fatty acid (see fatty acid synthase from Homo sapiens), while the system of lower eukaryotes (such as yeast) consists of two genes, whose polypeptide products combine to form a multifunctional complex (see fatty acid synthase from Saccharomyces cerevisiae). The pathway catalyzed by the type I systems is available at palmitate biosynthesis (cytoplasm). Type II systems are found in bacteria, plants [PMID 15952903], parasites of the Apicomplexa phylum [PMID 17112527] and mitochondria [PMID 12882974, 12654921]. The reactions in these systems are catalyzed by a series of individual soluble proteins that are each encoded by a discrete gene, and the pathway intermediates are transferred between the enzymes as thioesters of a soluble [acyl-carrier protein]. Unlike the type I system that accepts malonyl-CoA as the source of the two-carbon units, the type II systems accept only a malonyl-[acp]. The final product of the pathway is palmitoyl group bound to the acyl-carrier protein. It is released from the [acp] moiety and converted to a free acid or a CoA-derivative. The difference between this pathway and the one described at palmitate biosynthesis II (type II fatty acid synthase) is the replacement of the NADH-dependent EC 1.3.1.9 with the NADPH-dependent EC 1.3.1.104. Some organisms, such as Porphyromonas gingivalis, only have NADPH-dependent enzymes [PMID 29400320].
